NME5 (non-metastatic cells 5, protein expressed in (nucleoside-diphosphate kinase))
Signalling relations curated in SPIKE. Organism: Homo sapiens.

Interacts with: DYDC1 (Y2H) [PMID 16189514, 17145710]; DYDC2 (Y2H) [PMID 17145710]